ACVR2B: innate immunity interactions
Curated in InnateDB. Organism: Homo sapiens.

ACVR2B interacts with ACVR1B (physical association; ACVR1B rna). anti tag coimmunoprecipitation, pituitary gland cell line, PMID 12364468; affinity chromatography technology, PMID 8612709
ACVR2B interacts with ACVR2A (physical association). anti tag coimmunoprecipitation, pituitary gland cell line, PMID 12364468
ACVR2B interacts with BMP2 (physical association). surface plasmon resonance, PMID 17295905
Complex of 4 interactors (physical association). x-ray crystallography, PMID 17295905
ERBB2IP physically interacts with ACVR2B (physical interaction). peptide array, PMID 15123239; unspecified method, PMID 15123239